MNXR206095: reaction in the MetaNetX namespace

Reaction: H(+) (MNXM1) [side 1] + ADP (MNXM40333) [side 1] + Morphine-6-glucuronide (MNXM741082) [side 1] + phosphate (MNXM9) [side 1] = ATP (MNXM3) [side 1] + Morphine-6-glucuronide (MNXM741082) [side 2] + H2O (WATER) [side 1]
Mass and charge balanced. Transport between compartments.
Compounds:
- H(+) (MNXM1; mnx:PROTON), H, charge 1, SMILES [H+]
- ADP (MNXM40333; chebi:456216), C10H12N5O10P2, charge -3, SMILES NC1=NC=NC2=C1N=CN2[C@@H]1O[C@H](COP(=O)([O-])OP(=O)([O-])[O-])[C@@H](O)[C@H]1O
- Morphine-6-glucuronide (MNXM741082; chebi:80581), C23H27NO9, charge 0, SMILES CN1CC[C@]23C4=C5O[C@H]2[C@@H](O[C@@H]2O[C@H](C(=O)O)[C@@H](O)[C@H](O)[C@H]2O)C=C[C@H]3[C@H]1CC4=CC=C5O
- phosphate (MNXM9; chebi:43474), HO4P, charge -2, SMILES [H]OP(=O)([O-])[O-]
- ATP (MNXM3; chebi:30616), C10H12N5O13P3, charge -4, SMILES NC1=NC=NC2=C1N=CN2[C@@H]1O[C@H](COP(=O)([O-])OP(=O)([O-])OP(=O)([O-])[O-])[C@@H](O)[C@H]1O
- H2O (WATER; mnx:WATER), H2O, charge 0, SMILES [H]O[H]

The same reaction in each source database:
- VMH MRPHN_6GLCabc: Water [cytosol] + ATP [cytosol] + Morphine 6-Glucuronide [extracellular] => h [cytosol] + ADP [cytosol] + hydrogenphosphate [cytosol] + Morphine 6-Glucuronide [cytosol]
